# Methyprylon (JAN/INN)
KEGG drug D01150
Also called: Noludar (TN)

Properties
* Formula: C10H17NO2
* Exact mass: 183.1259
* Mol weight: 183.25

Efficacy
* Sedative-hypnotic

Targets
* GABRA1

Pathways of the targets
* Neuroactive ligand-receptor interaction (hsa04080)
* GABAergic synapse (hsa04727)

Interactions
* Drug interaction

Classification
* Anatomical Therapeutic Chemical (ATC) classification > N NERVOUS SYSTEM > N05 PSYCHOLEPTICS > N05C HYPNOTICS AND SEDATIVES > N05CE Piperidinedione derivatives > N05CE02 Methyprylon
* Target-based classification of drugs > Ion channels > Ligand-gated ion channels > GABA (ionotropic) > GABRA1
* Narcotics and psychotropics in Japan [br08308.html] > Psychotropics by Cabinet order Article 3 (78 substances)

Comment
* ATC code: N05CE02

Cross-references
* CAS: 125-64-4
* PubChem: 7848213
* LigandBox: D01150
* NIKKAJI: J41.174D
